Pathway figure: Action of NO, CO, H2S
Paper: The role of gasotransmitters in Parkinson's disease: Interplay of nitric oxide, carbon monoxide, and hydrogen sulfide. Jennifer L. O'Connor, et al. Neurotherapeutics. 2025 Oct;22(6). PMC12664509, F2
Text mining of the figure suggests these Homo sapiens genes: GC, AIMP2, CCDC146, PDE5A, MTG1, HMOX1, GABPA, NFE2L2, PRKG1, CRK, MAPK14, MAPK1, GRAP2, AHSA1, POLDIP2, MAPK11, MAPK12, MAPK13, EPHB2, MAPK3, MAPK8, MAPK9, MAPK10, CSN3

Caption: Proposed mechanism of action of NO, CO, H2S. NO exerts its biological effects through both direct and indirect mechanisms. Direct effects involve the reaction of NO with molecular targets such as metal centers, DNA, and lipid radicals. Indirect effects occur when NO first reacts with reactive oxygen species (e.g., O2 or superoxide, O2−) to form reactive nitrogen oxide species. A key product, peroxynitrite (ONOO−), can modify proteins by nitrating tyrosine residues to form 3-nitrotyrosine (3-NT) or by nitrosylating cysteine residues to generate S-nitrosothiols (RSNO). Additional pathways for RSNO formation include reactions involving dinitrogen trioxide (N2O3) or dinitrosyliron complexes (DNICs), which require chelatable iron. NO also activates soluble guanylate cyclase (sGC) by binding to its heme moiety, leading to cyclic GMP generation and subsequent physiological responses such as vasorelaxation. ONOO−-mediated nitration is elevated in the SNc of PD patients, where increased 3-NT levels correlate with loss of dopaminergic neurons. In both 6-OHDA-lesioned rats and MPTP-treated non-human primates, iNOS inhibition or ONOO− scavenging reduces motor deficits and neuronal death [320]. iNOS expression in activated microglia is increased in the SNc of PD patients, sustaining a cycle of nitrosative stress and inflammation that contributes to neuronal damage [321]. CO shares mechanistic overlap with NO, particularly through its ability to bind the heme group of sGC, resulting in modest increases in cyclic GMP. Additionally, CO activates antioxidant and cytoprotective pathways via upregulation of heme oxygenase-1 (HO-1) and engagement of transcription factors such as Nrf2. CO also modulates ion channels, including KATP and KCa channels, leading to membrane hyperpolarization. HO-1 increases in PD brains and in MPTP and A53T α-syn transgenic models. Low-dose CO decreases α-syn aggregation, preserves nigral dopaminergic neurons, and improves motor behavior [322]. CO-induced activation of Nrf2 limits microglial cytokine release, reducing chronic inflammation that worsens dopaminergic neuron vulnerability [322]. H2S acts primarily through post-translational modification of proteins via persulfidation (also known as S-sulfhydration), where a thiol group (-SH) on cysteine residues is converted to a persulfide (-SSH). This modification affects protein function and signaling cascades related to antioxidant defense, inflammation, and apoptosis. H2S also contributes to cellular redox balance by modulating glutathione levels and enhancing mitochondrial bioenergetics at low concentrations. Like NO and CO, H2S activates ion channels (e.g., KATP), exerts vasodilatory effects. H2S raises cGMP levels through inhibition of phosphodiesterase 5A (PDE5A) an enzyme that catabolizes it. Persulfidation of the E3 ubiquitin-ligase parkin is reduced in sporadic PD, impairing its protective activity. In MPTP-treated mice and 6-OHDA-lesioned rats, H2S donors restore parkin persulfidation, improve mitochondrial function, and rescue motor deficits [251]. Levels of the H2S-producing enzyme CSE are lower in PD tissues, which may weaken persulfidation-mediated protection and suggest a role for H2S supplementation [251]
